Enzyme: Transferred to 5.4.2.3
EC 2.7.5.2
Class: Transferases > Transferring phosphorus-containing groups > Phosphotransferases with regeneration of donors, apparently catalysing intramolecular transfers (deleted sub-subclass)

## Comment
Transferred entry: acetylglucosamine phosphomutase. Now EC 5.4.2.3, phosphoacetylglucosamine mutase

## History
EC 2.7.5.2 created 1961, deleted 1984
